Organism: Homo sapiens
Source: miRTarBase
Content: experimentally tested microRNA to target interactions; genes are those of the organism named

Weak evidence from HITS-CLIP, PMID 19536157 (8):
- NEUROD2 (neuronal differentiation 2)
- HRNR (hornerin)
- SACK1A (scaffolding CK1 anchoring protein A)
- CYTH2 (cytohesin 2)
- PIAS4 (protein inhibitor of activated STAT 4)
- NOB1 (NIN1 (RPN12) binding protein 1 homolog)
- UNC13A (unc-13 homolog A)
- LINC02897 (long independently transcribed non-coding RNA 2897)

Weak evidence from HITS-CLIP, PMID 23313552 (2):
- IGF1R (insulin like growth factor 1 receptor)
- PTGIS (prostaglandin I2 synthase)

Weak evidence from HITS-CLIP, PMID 23824327 (3):
- LEPROTL1 (leptin receptor overlapping transcript like 1)
- NKX2-3 (NK2 homeobox 3)
- PRX (periaxin)

Weak evidence from PAR-CLIP, PMID 20371350 (2):
CC2D1B, OPRD1

Weak evidence from PAR-CLIP, PMID 22012620 (1):
UNC119B

Weak evidence from PAR-CLIP, PMID 22100165 (1):
RGS6

Weak evidence from PAR-CLIP, PMID 23592263 (9):
BRSK2 CASZ1 HNRNPC PAX2 PIN1 POFUT2 SRCIN1 TOR4A VGLL4

Weak evidence from PAR-CLIP, PMID 26701625 (4):
- UBL5 (ubiquitin like 5)
- AMH (anti-Mullerian hormone)
- LMNB2 (lamin B2)
- CAPNS1 (calpain small subunit 1)

Weak evidence from PAR-CLIP, PMID 27292025 (3):
- MICAL2 (microtubule associated monooxygenase, calponin and LIM domain containing 2)
- MNT (MAX network transcriptional repressor)
- ZRANB2 (zinc finger RANBP2-type containing 2)

microRNA: hsa-miR-5090
